sema3d (ZFIN:ZDB-GENE-990715-2)
Organism: Danio rerio
Type: Gene Ontology causal activity model

Annotated activities:
- sema3d acts causally upstream of or within cartilage development [PMID 16860789]
- sema3d acts causally upstream of or within fin regeneration [PMID 22542598]
- sema3d acts causally upstream of or within retinal ganglion cell axon guidance [PMID 14724229]
- sema3d acts causally upstream of or within regulation of axon extension [PMID 16280593]
- sema3d acts causally upstream of or within embryonic heart tube development [PMID 16860789]
- sema3d acts causally upstream of or within cardioblast differentiation [PMID 16860789]
- sema3d acts causally upstream of or within larval heart development [PMID 16860789]
- sema3d acts causally upstream of or within peripheral nervous system development [PMID 16280593]
- sema3d acts causally upstream of or within axonal fasciculation [PMID 15456815]
- sema3d acts causally upstream of or within thymus development [PMID 16860789]
- sema3d acts causally upstream of or within neural crest cell development [PMID 16971468]
- sema3d acts causally upstream of or within neural crest cell differentiation [PMID 16860789]
- sema3d acts causally upstream of or within embryonic skeletal joint morphogenesis [PMID 22542598]
- sema3d acts causally upstream of or within peripheral nervous system neuron axonogenesis [PMID 21108318]
- sema3d acts causally upstream of or within blood vessel endothelial cell migration [PMID 27799363]
- sema3d acts causally upstream of or within regulation of cell cycle [PMID 16971468]
- sema3d acts causally upstream of or within axon guidance [PMID 17251263]
- sema3d acts causally upstream of or within neural crest cell migration [PMID 16860789]
- sema3d acts causally upstream of or within cell proliferation in hindbrain [PMID 16971468]
- sema3d acts causally upstream of or within enteric nervous system development [PMID 25839327]
- sema3d has neuropilin binding [PMID 31349972]